D-alanine biosynthesis in Staphylococcus saprophyticus subsp. saprophyticus (strain ATCC 15305 / DSM 20229 / NCIMB 8711 / NCTC 7292 / S-41)

Class: Amino-acid biosynthesis

Sub-pathway: D-alanine from L-alanine
Step 1 of 1: Alanine racemase, gene alr (SSP0807), UniProt Q49Z24, EC 5.1.1.1
  L-alanine = D-alanine [RHEA:20249]
  Cofactors: pyridoxal 5'-phosphate
  Evidence for the pathway: by sequence model
